Complex: Arg2p/Arg5,6p complex
Organism: Saccharomyces cerevisiae S288C
Source: CYC2008 curated catalogue

Subunits:
ARG2
ARG5,6

Method: Affinity Capture-Western
References: PMID 11553611